# enediyne biosynthesis protein E8
KEGG ortholog K21165
Symbol: sgcE8, ncsE8, kedE8

[Pathways]
  Biosynthesis of enediyne antibiotics (map01059)
  Metabolic pathways (map01100)
  Biosynthesis of secondary metabolites (map01110)

[Modules]
  9-membered enediyne core biosynthesis, malonyl-CoA => 3-hydroxyhexadeca-4,6,8,10,12,14-hexaenoyl-ACP => 9-membered enediyne core (M00824)

[Functional classification]
  KEGG Orthology (KO) > Brite Hierarchies > Protein families: metabolism > Polyketide biosynthesis proteins
  Polyketide biosynthesis proteins > Polyketide tailoring proteins > Others

[References]
  Liu W et al. Biosynthesis of the enediyne antitumor antibiotic C-1027. Science 297:1170-3 (2002) PMID:12183628 [sgcE8]
  Liu W et al. The neocarzinostatin biosynthetic gene cluster from Streptomyces carzinostaticus ATCC 15944 involving two iterative type I polyketide synthases. Chem Biol 12:293-302 (2005) PMID:15797213 [ncsE8]
  Lohman JR et al. Cloning and sequencing of the kedarcidin biosynthetic gene cluster from Streptoalloteichus sp. ATCC 53650 revealing new insights into biosynthesis of the enediyne family of antitumor antibiotics. Mol Biosyst 9:478-91 (2013) PMID:23360970 [kedE8]
